Possible Homo sapiens genes, matched automatically to the figure's text: MT-CO2, CYP2E1, IL1B, TNF

Caption: Alcohol and HIV-related neuroinflammation and cytotoxicity contribute astrocyte cPLA2 activation into the limelight. Alcohol (EtOH), fat- and water-soluble dangerous teratogen, crosses the blood brain barrier, whereas HIV-1 invades the brain via infected monocytes. (1) Infected microglia (resident macrophages of the brain) and local HIV-1 reservoirs are activated and secrete cytokines, virus and other neurotoxic agents, such as viral proteins and ROS/or reactive nitrogen species. (2) Astrocytes, in turn, are activated perpetuating neuroinflammation leading to neurodegeneration. (3) Our data established that how alcohol and HIV-1 activate astrocytes regulate inflammation. EtOH and HIV-1 alone or in combination induce cPLA2 phosphorylation, thereby inducing hydrolytic release of AA from membrane phospholipids. (3a) AA is metabolized by COX2 and CYP2E1 enzymes into eicosanoids, such as prostaglandin E2 (PGE2), leading to neuroinflammation via NF-κB. (3b) In addition, EtOH and/or HIV-1 increased mitochondrial damage, analyzed as mPTP opening. (3c) Arachidonyl-tri-flouro methyl ketone (AACOCF3), a cPLA2 specific inhibitor, blocked this signaling process thereby diminishing inflammatory responses. (4) We propose that cPLA2signaling is a critical regulator in alcohol and HAND co-morbidity and a promising future therapeutic target
Paper: HIV-1 and alcohol abuse promote astrocyte inflammation: A mechanistic synergy via the cytosolic phospholipase A2 pathway. R Pandey, et al. Cell Death Dis. 2015 Dec;6(12):e2017. PMC4720882, F1
Pathway figure: Alcohol and HIV-related neuroinflammation and cytotoxicity contribute astrocyte cPLA2 activation into the limelight
